Reaction: 2-Acyl-sn-glycero-3-phosphocholine (MNXM1108088) + (9Z,12Z,15Z)-octadecatrienoate (MNXM1108303) = phosphatidylcholine(1+) (MNXM726687) + H2O (WATER)
Not balanced or not checked.
Compounds:
- 2-Acyl-sn-glycero-3-phosphocholine (MNXM1108088; keggC:C04233), C9H20NO7P*, charge 1, SMILES [*]C(=O)O[C@H](CO)COP(=O)(O)OCC[N+](C)(C)C
- (9Z,12Z,15Z)-octadecatrienoate (MNXM1108303; chebi:32387), C18H29O2, charge -1, SMILES CC/C=C\C/C=C\C/C=C\CCCCCCCC(=O)[O-]
- phosphatidylcholine(1+) (MNXM726687; chebi:49183), C10H19NO8P*2, charge 1, SMILES [*]C(=O)OCC(COP(=O)(O)OCC[N+](C)(C)C)OC([*])=O
- H2O (WATER; mnx:WATER), H2O, charge 0, SMILES [H]O[H]

The same reaction in each source database:
- KEGG: Phosphatidylcholine + H2O <=> 2-Acyl-sn-glycero-3-phosphocholine + (9Z,12Z,15Z)-Octadecatrienoic acid

Names: phospholipase A1
EC numbers: 3.1.1.32 (phospholipase A1)
Source identifiers: KEGG R07860
MetaNetX MNXR150097
